Receptor: TNFRSF1A
Organism: Homo sapiens
Protein name: Tumor necrosis factor receptor superfamily member 1A

Ligands in cell-cell communication lists:
1. TNF (Tumor necrosis factor): listed by Baccin 2019 (via LIANA), CellCall (via LIANA), CellChatDB (via LIANA), CellChatDB v2, CellPhoneDB v5, CellTalkDB, Cellinker (via LIANA), ConnectomeDB2025, EMBRACE (via LIANA), Guide to Pharmacology (via LIANA), HPMR (via LIANA), ICELLNET (via LIANA), ICELLNET v2, LIANA consensus, LRdb, NicheNet v1, NicheNet v2, OmniPath ligrecextra, Pavlicev 2017, Qiao 2014, Ramilowski 2015, Raredon 2019, connectomeDB2020, iTALK; TNF signalling; secreted signaling; KEGG: hsa04060; Signaling by Tumor necrosis factor; ligand-receptor; Cytokine: TNF; plasma membrane; secreted ligand; literature supported; stimulation; TNF; PMID 11239407, 19084540, 7852363, 10634209, 14743216, 12887920, 17195449, 33495441, 22801493, 2848815, 2158863, 8182064, 15485837, 23746843, 36179048, 23032187, 22675546, 17151142, 8288897, 19287455, 15173183, 33961781, 8805640, 2170559, 1310388, 20103630, 17145710, 25241761, 33495445, 9568681, 12753742, 24070898, 22099304, 22028622, 24726327, 2170974, 11448951, 23955153, 24980434, 21133840, 19442713, 20080539, 23070005, 26670046, 3034874, 18067990, 25911380, 14732063, 11502070, 1331108, 26186194, 9488135, 27560715, 21724995
2. LTA (Lymphotoxin-alpha): listed by Baccin 2019 (via LIANA), CellChatDB (via LIANA), CellChatDB v2, CellPhoneDB (via LIANA), CellPhoneDB v5, CellTalkDB, Cellinker (via LIANA), ConnectomeDB2025, EMBRACE (via LIANA), Guide to Pharmacology (via LIANA), ICELLNET (via LIANA), ICELLNET v2, LIANA consensus, LRdb, NicheNet v1, NicheNet v2, OmniPath ligrecextra, Pavlicev 2017, Qiao 2014, Ramilowski 2015, connectomeDB2020, iTALK; LT signalling; secreted signaling; KEGG: hsa04060; Signaling by Tumor necrosis factor; ligand-receptor; Cytokine: TNF; secreted ligand; literature supported; stimulation; PMID 7995952, 8387891, 12387745, 8182064, 8171323, 16189514, 8288897, 1310388, 2170974, 8381494
3. TNFSF13 (Tumor necrosis factor ligand superfamily member 13): listed by Baccin 2019 (via LIANA), CellPhoneDB (via LIANA), CellTalkDB, Cellinker (via LIANA), ConnectomeDB2025, EMBRACE (via LIANA), LIANA consensus, LRdb, NicheNet v1, NicheNet v2, OmniPath ligrecextra, Qiao 2014, Ramilowski 2015, connectomeDB2020, iTALK; plasma membrane; secreted ligand; literature supported; predicted; PMID 10706119
4. LTB (Lymphotoxin-beta): listed by Baccin 2019 (via LIANA), CellTalkDB, Cellinker (via LIANA), ConnectomeDB2025, EMBRACE (via LIANA), LIANA consensus, LRdb, NicheNet v1, NicheNet v2, OmniPath ligrecextra, Qiao 2014, Ramilowski 2015, connectomeDB2020, iTALK; plasma membrane ligand; literature supported; predicted; PMID 7995952
5. FASLG (Tumor necrosis factor ligand superfamily member 6): listed by CellPhoneDB (via LIANA), CellTalkDB, LIANA consensus, LRdb, NicheNet v1, OmniPath ligrecextra, Qiao 2014, Ramilowski 2015, iTALK; putative; predicted; stimulation; PMID 32196115, 32103204
6. GRN (Progranulin): listed by CellPhoneDB (via LIANA), CellTalkDB, ConnectomeDB2025, ICELLNET v2, LIANA consensus, NicheNet v1, NicheNet v2, connectomeDB2020; Cytokine: TNF; secreted ligand; inferred from the human pair; predicted; PMID 21393509, 24070898
7. ADAM17 (Disintegrin and metalloproteinase domain-containing protein 17): listed by ConnectomeDB2025, NicheNet v1; inferred from the human pair; predicted; PMID 28794434
8. CALM1 (Calmodulin-1): listed by NicheNet v1; predicted
9. PGLYRP1 (Peptidoglycan recognition protein 1): listed by ConnectomeDB2025; inferred from the human pair; PMID 34163464
10. Prostaglandin E2: listed by MetaLinksDB; metabolite activation; score 766
11. Sulfate: listed by MetaLinksDB; metabolite binding; score 824